A compound

## Properties
- Formula: C2H7O4P
- Exact mass: 126.0082
- Mol weight: 126.05

## Reactions
- Phosphonoacetaldehyde + NADPH + H+ <=> this compound + NADP+ (R08861)
- this compound + Oxygen <=> Hydroxymethylphosphonate + Formate (R08864, EC 1.13.11.72)
- this compound + NAD+ <=> Phosphonoacetaldehyde + NADH + H+ (R09478, EC 1.1.1.309)
- this compound + Oxygen <=> Methylphosphonate + HCO3- (R10191, EC 1.13.11.73)
- this compound + CTP <=> Cytidine 5'-{[hydroxy(2-hydroxyethyl)phosphonoyl]phosphate} + Diphosphate (R12498, EC 2.7.7.104)

## Pathways
- Phosphonate and phosphinate metabolism (map00440)
- Biosynthesis of various antibiotics (map00998)
- Metabolic pathways (map01100)
- Biosynthesis of secondary metabolites (map01110)

## Modules
- Fosfomycin biosynthesis, phosphoenolpyruvate => fosfomycin (M00903)

Name of this compound: 2-Hydroxyethylphosphonate
KEGG compound C06451
Also called: (2-Hydroxyethyl)-phosphonic acid

## Cross-references
- CAS: 22987-21-9
- PubChem: 8684
- ChEBI: 1159
- KNApSAcK: C00000916
- PDB-CCD: 2HE[PDBj]
- J-GLOBAL: J21.058G
